FOXD3 (forkhead box D3)
Signalling relations curated in SPIKE. Organism: Homo sapiens.

Downstream: FOXD3 activates (+) NANOG by transcription regulation [Pan 2007, PMID 17211451]
Interacts with: POU5F1 (Y2H) [PMID 17145710]; SLC22A3 [PMID 11891324]